MNXR168739: reaction in the MetaNetX namespace

Reaction: 1,2,3-tri-(9Z-octadecenoyl)-glycerol + CoA = (9Z)-octadecenoyl-CoA + di-(9Z)-octadecenoylglycerol
Not balanced or not checked.
Compounds:
- 1,2,3-tri-(9Z-octadecenoyl)-glycerol (MNXM1107758; chebi:53753), C57H104O6, charge 0, SMILES CCCCCCCC/C=C\CCCCCCCC(=O)OCC(COC(=O)CCCCCCC/C=C\CCCCCCCC)OC(=O)CCCCCCC/C=C\CCCCCCCC
- CoA (MNXM727276; chebi:57287), C21H32N7O16P3S, charge -4, SMILES CC(C)(COP(=O)([O-])OP(=O)([O-])OC[C@H]1O[C@@H](N2C=NC3=C2N=CN=C3N)[C@H](O)[C@@H]1OP(=O)([O-])[O-])[C@@H](O)C(=O)NCCC(=O)NCCS
- (9Z)-octadecenoyl-CoA (MNXM1364155; chebi:57387), C39H64N7O17P3S, charge -4, SMILES CCCCCCCC/C=C\CCCCCCCC(=O)SCCNC(=O)CCNC(=O)[C@H](O)C(C)(C)COP(=O)([O-])OP(=O)([O-])OC[C@H]1O[C@@H](N2C=NC3=C2N=CN=C3N)[C@H](O)[C@@H]1OP(=O)([O-])[O-]
- di-(9Z)-octadecenoylglycerol (MNXM728561; chebi:75945), C21H38O4*2, charge 0, SMILES [*]OCC(COC(=O)CCCCCCC/C=C\CCCCCCCC)O[*]

The same reaction in each source database:
- Rhea 45780: di-(9Z)-octadecenoylglycerol + (9Z)-octadecenoyl-CoA = 1,2,3-tri-(9Z-octadecenoyl)-glycerol + CoA
